Curated chemical-gene interactions, Comparative Toxicogenomics Database
Organism: organism not stated

Interactions in context:
- the compound binds to and results in decreased activity of ADRA2C protein (PMID 10336518)

Compound: 2-methoxyidazoxan (MeSH C058525)
